MNXR170675: reaction in the MetaNetX namespace

Reaction: 3-O-[N-acetyl-beta-D-glucosaminyl-(1->2)-alpha-D-mannosyl]-L-seryl-[protein] (MNXM1090895) + UDP-N-acetyl-alpha-D-glucosamine (MNXM1104529) = O(3)-{N-acetyl-beta-D-glucosaminyl-(1->2)-[N-acetyl-beta-D-glucosaminyl-(1->6)]-alpha-D-mannosyl}-L-seryl-[protein] (MNXM1090897) + UDP (MNXM1102128)
Not balanced or not checked.
Compounds:
- 3-O-[N-acetyl-beta-D-glucosaminyl-(1->2)-alpha-D-mannosyl]-L-seryl-[protein] (MNXM1090895; rheaG:14438)
- UDP-N-acetyl-alpha-D-glucosamine (MNXM1104529; chebi:57705), C17H25N3O17P2, charge -2, SMILES CC(=O)N[C@H]1[C@@H](OP(=O)([O-])OP(=O)([O-])OC[C@H]2O[C@@H](N3C=CC(=O)NC3=O)[C@H](O)[C@@H]2O)O[C@H](CO)[C@@H](O)[C@@H]1O
- O(3)-{N-acetyl-beta-D-glucosaminyl-(1->2)-[N-acetyl-beta-D-glucosaminyl-(1->6)]-alpha-D-mannosyl}-L-seryl-[protein] (MNXM1090897; rheaG:14440)
- UDP (MNXM1102128; chebi:58223), C9H11N2O12P2, charge -3, SMILES O=C1C=CN([C@@H]2O[C@H](COP(=O)([O-])OP(=O)([O-])[O-])[C@@H](O)[C@H]2O)C(=O)N1

The same reaction in each source database:
- Rhea 56252: 3-O-[N-acetyl-beta-D-glucosaminyl-(1->2)-alpha-D-mannosyl]-L-seryl-[protein] + UDP-N-acetyl-alpha-D-glucosamine = O(3)-{N-acetyl-beta-D-glucosaminyl-(1->2)-[N-acetyl-beta-D-glucosaminyl-(1->6)]-alpha-D-mannosyl}-L-seryl-[protein] + UDP + H(+)
